Pathway figure: Bisphosphonates and Cancer: What Opportunities from Nanotechnology?
Paper: Bisphosphonates and Cancer: What Opportunities from Nanotechnology?. Giuseppe De Rosa, et al. J Drug Deliv. 2013;2013:637976. PMC3603225, Figure 3

Caption: Isoprenoids are synthesized from the mevalonate pathway that starts from reaction catalyzed by the 3-hydroxy-3-methylglutaryl CoA (HMG-CoA) reductase (the rate-limiting reaction in cholesterol biosynthesis) which catalyzes the conversion of HMG-CoA to mevalonic acid. The pathway triggered by this reaction can lead to the synthesis of a key isoprenoid molecule, the farnesyl-pyrophosphate (Farnesyl-PP), whose formation is catalyzed by the farnesylpyrophosphate synthase (FPPS). Farnesyl-PP can be either converted by a series of reactions in cholesterol or can be transferred on target cellular proteins as Farnesyl-PP itself (reaction catalyzed by farnesyltransferase, FTase) or firstly converted in geranyl-geranyl-pyrophosphate (Geranyl-Geranyl-PP) and then transferred on cellular proteins by type I or type II geranylgeranyl-transferase (GGTase). FTase and GGTase-I catalyze the prenylation of substrates with a carboxy-terminal tetrapeptide sequence called a CAAX box, where C refers to cysteine, A refers to an aliphatic residue, and X typically refers to methionine, serine, alanine, or glutamine for FTase or to leucine for GGTase-I. Following prenylation of physiological substrates, the terminal three residues (AAX) are subsequently removed by a CAAX endoprotease, and the carboxyl group of the terminal cysteine is methyl esterified by a methyltransferase. At this moment prenyl substrates, such as Ras, are ready to be located on the inner side of the biological membranes to receive signals mediated by external factors. ZOL specifically inhibits the FPPS activity required for the synthesis of farnesyl and geranylgeranyl lipidic residues blocking prenylation of Ras that regulates the proliferation, invasive properties, and proangiogenic activity of human tumour cells.
